# GlnR regulon

Organism: Lactobacillus plantarum WCFS1
Source: RegPrecise 3
Regulator type: Transcription factor
Regulation mode: repressor
Size: 6 genes in 4 operons
Method: comparative genomics reconstruction; positions are relative to the first gene's start codon

Regulated operons:
Operon ansB
  Site: ATGTTAGAAGATATAACAT at -44 (score 5.6)
  ansB (lp_2830): Aspartate ammonia-lyase (EC 4.3.1.1)
Operon glnP-glnQ
  Site: ATGTTATATTTTATGACAT at -54 (score 5.5)
  glnP (lp_0802): Glutamine ABC transporter, permease and substrate-binding protein
  glnQ (lp_0803): Glutamine ABC transporter, ATP-binding protein
Operon nrgA
  Site: ATGTTATAATTTCTAACAT at -46 (score 6.2)
  nrgA (lp_0349): Ammonium transporter
Operon glnR-glnA
  Site: GTGTGATATTTTCTAACAT at -82 (score 5.4)
  glnR (lp_1580): Nitrogen metabolism transcriptional regulator, MerR family
  glnA (lp_1581): Glutamine synthetase type I (EC 6.3.1.2)

Biological process: Nitrogen assimilation
Effector: Phosphorylated NtrB, signal histidine kinase
Regulator family: MerR
Regulator locus tag: lp_1580
Regulog: GlnR - Lactobacillaceae
